EC 2.3.1.295: mycoketide-CoA synthase

Class: Transferases (EC 2.-.-.-) > Acyltransferases (EC 2.3.-.-) > Transferring groups other than amino-acyl groups (EC 2.3.1.-)
Reaction catalysed:
- a medium-chain fatty acyl-CoA + 5 (S)-methylmalonyl-CoA + 5 malonyl-CoA + 22 NADPH + 32 H(+) = a mycoketide-CoA + 10 CO2 + 22 NADP(+) + 10 CoA + 11 H2O
Rhea reactions: a medium-chain fatty acyl-CoA + 5 (S)-methylmalonyl-CoA + 5 malonyl-CoA + 22 NADPH + 32 H(+) = a mycoketide-CoA + 10 CO2 + 22 NADP(+) + 10 CoA + 11 H2O (RHEA:58028)
Comments:
- The enzyme, found in mycobacteria, is involved in the synthesis of beta-D-mannosyl phosphomycoketides.
- It is a very large polyketide synthase that contains two complete sets of FAS-like fatty acid synthase modules.
- It binds an acyl-CoA with 5-9 carbons as a starter unit, and extends it by five rounds of alternative additions of malonyl-CoA and methylmalonyl-CoA extender units.
- Depending on the starter unit, the enzyme forms mycoketide-CoAs of different lengths.
Pathways recorded on its proteins:
- Lipid metabolism; fatty acid metabolism (1)

Swiss-Prot proteins (1 in 1 organisms):
- Mycobacterium tuberculosis (strain ATCC 25618 / H37Rv): pks12 (I6XD69)
